tryptamine 5-hydroxylase
Rhea reaction RHEA:52320

Enzyme classification: EC 1.14.14.186, tryptamine 5-hydroxylase
Equation: tryptamine + reduced [NADPH--hemoprotein reductase] + O2 = serotonin + oxidized [NADPH--hemoprotein reductase] + H2O + H(+)
Left side:
- tryptamine [tryptaminium]: CHEBI:57887; formula C10H13N2, charge 1; SMILES [NH3+]CCc1c[nH]c2ccccc12
- reduced [NADPH--hemoprotein reductase]: GENERIC:11964; reactive part FMNH2 (CHEBI:57618)
- O2 [dioxygen]: CHEBI:15379; formula O2, charge 0; SMILES O=O
Right side:
- serotonin [serotonin(1+)]: CHEBI:350546; formula C10H13N2O, charge 1; SMILES [NH3+]CCc1c[nH]c2ccc(O)cc12
- oxidized [NADPH--hemoprotein reductase]: GENERIC:11965; reactive part FMN (CHEBI:58210)
- H2O [water]: CHEBI:15377; formula H2O, charge 0; SMILES O
- H(+) [hydron]: CHEBI:15378; formula H, charge 1; SMILES [H+]
Reaction SMILES (left to right): [NH3+]CCC1=CNC2=C1/C=C\C=C/2.CC1=C(C)C=C2C(=C1)NC1=C(NC(=O)NC1=O)N2C[C@H](O)[C@H](O)[C@H](O)COP(=O)([O-])[O-].O=O>>[NH3+]CCC1=CNC2=CC=C(O)C=C12.CC1=C(C)C=C2C(=C1)/N=C1/C(=O)[N-]C(=O)N=C1N2C[C@H](O)[C@H](O)[C@H](O)COP(=O)([O-])[O-].[H]O[H].[H+]
Status: approved, chemically balanced.
Cross-references: MetaCyc RXN-8707; KEGG R12659

Enzymes curated in Swiss-Prot (1 proteins, 1 organisms):
- Oryza sativa subsp. japonica (Rice): CYP71P1, Tryptamine 5-hydroxylase (Q2QUC5; physiological direction left-to-right; experimental; PMID:20150424, PMID:21080162, PMID:23053415)

Literature: PMID:23521226, PMID:21080162, PMID:20150424, PMID:10721112
